Pathway figure: Common neuroinflammatory pathways in different neurological diseases regulated by miR-146a
Paper: MicroRNA-146a Is a Wide-Reaching Neuroinflammatory Regulator and Potential Treatment Target in Neurological Diseases. Weihao Fan, et al. Front Mol Neurosci. 2020;13:90. PMC7291868, F4
Possible Homo sapiens genes, matched automatically to the figure's text: MYD88, CFH, IRAK1, HLA-DRB1, PRD, TRAF6

Caption: Common neuroinflammatory pathways in different neurological diseases regulated by miR-146a. The common genes [interleukin-1 receptor-associated kinase-1 (IRAK1), tumor necrosis factor receptor-associated factor 6 (TRAF6), complement factor H (CFH)] and related pathways [Toll-like receptor (TLR) signaling pathway and complement activation pathway] regulated by miR-146a are involved in the neuroinflammatory response in different neurological diseases.
